Type: synthetic organic

Targets:
ClC-Ka [CLCNKA] (channel blocker, non-selective; human)
ClC-Kb [CLCNKB] (channel blocker, non-selective; human)

Ligand: 3-phenyl-CPP